MNXR134861: 6-methyl-3-oxo-octanoyl-ACP:NADP+ oxidoreductase

Reaction: 6-methyl-3-hydroxy-octanoyl-ACP (MNXM10368) + NADP(+) (MNXM5) = 6-methyl-3-oxo-octanoyl-ACP (MNXM10370) + NADPH (MNXM738702)
Not balanced or not checked.
Compounds:
- 6-methyl-3-hydroxy-octanoyl-ACP (MNXM10368; seedM:cpd11501)
- NADP(+) (MNXM5; chebi:58349), C21H25N7O17P3, charge -3, SMILES NC(=O)C1=CC=C[N+]([C@@H]2O[C@H](COP(=O)([O-])OP(=O)([O-])OC[C@H]3O[C@@H](N4C=NC5=C4N=CN=C5N)[C@H](OP(=O)([O-])[O-])[C@@H]3O)[C@@H](O)[C@H]2O)=C1
- 6-methyl-3-oxo-octanoyl-ACP (MNXM10370; seedM:cpd11500)
- NADPH (MNXM738702; chebi:57783), C21H26N7O17P3, charge -4, SMILES NC(=O)C1=CN([C@@H]2O[C@H](COP(=O)([O-])OP(=O)([O-])OC[C@H]3O[C@@H](N4C=NC5=C4N=CN=C5N)[C@H](OP(=O)([O-])[O-])[C@@H]3O)[C@@H](O)[C@H]2O)C=CC1
EC numbers: 1.1.1.0

The same reaction in each source database:
- ModelSEED rxn05364 (6-methyl-3-oxo-octanoyl-ACP:NADP+ oxidoreductase): NADPH + H+ + 6-methyl-3-oxo-octanoyl-ACP = NADP + 6-methyl-3-hydroxy-octanoyl-ACP
